Organism: Homo sapiens
Location: Membrane; Multi-pass membrane protein
General function: Involved in ion channel activity
Specific function: Voltage-sensitive calcium channels (VSCC) mediate the entry of calcium ions into excitable cells and are also involved in a variety of calcium-dependent processes, including muscle contraction, hormone or neurotransmitter release, gene expression, cell motility, cell division and cell death. The isoform alpha-1D gives rise to L-type calcium currents. Long-lasting (L-type) calcium channels belong to the 'high-voltage activated' (HVA) group. They are blocked by dihydropyridines (DHP), phenylalkylamines, benzothiazepines, and by omega-agatoxin-IIIA (omega-Aga-IIIA). They are however insensitive to omega-conotoxin- GVIA (omega-CTx-GVIA) and omega-agatoxin-IVA (omega-Aga-IVA)
Domains: Ion_trans (PF00520), Ca_chan_IQ (PF08763)

Associated metabolites
Calcium; Verapamil; Isradipine (PMID 11285265, 19029287); Nimodipine (PMID 19029287, 20334460, 20335610, 19844625, 20661350, 17705883); Nisoldipine (PMID 19029287); Cinnarizine (PMID 3530295, 1281221); Nicardipine (PMID 11160515); O-Desmethylverapamil (D-702) (PMID 19125880); Felodipine (PMID 19029287); Nitrendipine (PMID 19029287); Nifedipine (PMID 11160515, 19029287); Nilvadipine (PMID 19029287); Ethanol (PMID 12970385)

Gene Ontology
Component: protein complex; membrane; membrane part; intrinsic to membrane; macromolecular complex; cell part; ion channel complex; cation channel complex; integral to membrane; calcium channel complex; voltage-gated calcium channel complex
Function: ion binding; transmembrane transporter activity; substrate-specific transmembrane transporter activity; ion transmembrane transporter activity; ion channel activity; cation channel activity; calcium channel activity; voltage-gated calcium channel activity; cation binding; metal ion binding; binding; calcium ion binding; transporter activity
Process: calcium ion transport; divalent metal ion transport; di-, tri-valent inorganic cation transport; transmembrane transport; cation transport; ion transport; establishment of localization; transport

References
PMID 17081983, PMID 1309651, PMID 1309948, PMID 7557998, PMID 1335101

Protein: Voltage-dependent L-type calcium channel subunit alpha-1D (gene CACNA1D, UniProt Q01668, HMDBP01990, locus 3p14.3); also called Calcium channel, L type, alpha-1 polypeptide, isoform 2, Voltage-gated calcium channel subunit alpha Cav1.3